MalR2 regulon
Thermoanaerobacter italicus Ab9, RegPrecise 3

Biological process: Maltose utilization; Maltodextrin utilization
Effector: Maltose
Regulator family: LacI
Regulator locus tag: Thit_2246
Regulog: MalR2 - Thermoanaerobacterales
Regulator type: Transcription factor
Regulation mode: repressor
Size: 6 genes in 3 operons
Method: comparative genomics reconstruction; positions are relative to the first gene's start codon

Regulated operons:
- glgB. Sites: TTGCGCAAAAAATTGCACAG at -153 (score 5); TTGTGAAAGCGATTGCTTAA at -96 (score 5.5). Genes: glgB (Thit_0062): Alpha amylase, catalytic region.
- glgP2. Site: TTGTGCAACCACTTGCATAA at -74 (score 5.9). Genes: glgP2 (Thit_1602): Glycogen phosphorylase (EC 2.4.1.1).
- amyA-malE-malF-malG. Sites: ATGAGCAAAAGCTTGCAGAA at -228 (score 5.5); AAGCGCAAGCGATTGCAAGA at -106 (score 4.9). Genes: amyA (Thit_1644): Cyclomaltodextrin glucanotransferase (EC 2.4.1.19); Maltogenic alpha-amylase (EC 3.2.1.133); malE (Thit_1643): Maltose/maltodextrin ABC transporter, substrate binding protein; malF (Thit_1642): Maltose/maltodextrin ABC transporter, permease protein 1; malG (Thit_1641): Maltose/maltodextrin ABC transporter, permease protein 2.
